EC 2.7.7.45: guanosine-triphosphate guanylyltransferase

Class: Transferases (EC 2.-.-.-) > Transferring phosphorus-containing groups (EC 2.7.-.-) > Nucleotidyltransferases (EC 2.7.7.-)
Reaction catalysed:
- 2 GTP + H(+) = P(1),P(4)-bis(5'-guanosyl) tetraphosphate + diphosphate
Rhea reactions: 2 GTP + H(+) = P(1),P(4)-bis(5'-guanosyl) tetraphosphate + diphosphate (RHEA:18153)
Comments:
- Also acts, more slowly, on GDP to form P(1),P(3)-bis(5'-guanosyl) triphosphate.
